DENV2-induced autophagy is ER stress-UPR dependent, involving PERK-eIF2Alpha-ATF4 and IRE1Alpha-JNK-BECN1 pathways
Dengue virus-induced ER stress is required for autophagy activation, viral replication, and pathogenesis both in vitro and in vivo. Ying-Ray Lee, et al. Sci Rep. 2018;8:489. PMC5765116, F9

DENV2-induced autophagy is ER stress-UPR dependent, involving PERK-eIF2α-ATF4 and IRE1α-JNK-BECN1 pathways. DENV2 infection temporally modulates UPR in the order of PERK, IRE1 and ATF6 in human cells. PERK-ATF4-ATG12 and IRE1α-JNK are the two major signaling pathways participating in DENV2-induced autophagy and viral replication. The phosphorylated JNK further activates the downstream molecule Bcl-2, and BECN1 then dissociates from Bcl-2/BECN1 complex when Bcl-2 was activated, which is one of the molecules responsible for autophagy induction and promotes viral replication. However, IRE1α-XBP1 pathway shows no impact on DENV2-induced autophagy and viral replication but involved in regulating IL-8 and TNFα production during DENV2 infection. Significance was defined as *p < 0.05; **p < 0.01 and ***p < 0.001.

Automatic matches of the figure's words to Homo sapiens gene names (unchecked): ATF6, EIF2A, ATF4, ATG12, BECN1
